Data on one enzyme class from the literature (BRENDA)

Gaylor, J.L.; Mason, H.S. Investigation of the component reactions of oxidative sterol demethylation. Evidence against participation of cytochrome P-450 (1968), J. Biol. Chem., 243, 4966-4972.
Organisms: Rattus norvegicus, Rattus norvegicus Sprague-Dawley
Reaction and mechanism: 4,4-dimethyl-5alpha-cholest-7-en-3beta-ol + 6 ferrocytochrome b5 + 3 O2 + 6 H+ = 3beta-hydroxy-4beta-methyl-5alpha-cholest-7-ene-4alpha-carboxylate + 6 ferricytochrome b5 + 4 H2O (aerobic hydroxylation) [Rattus norvegicus]
Substrates and products: 4,4-dimethyl-5alpha-cholest-7-en-3beta-ol + a ferrocytochrome + O2 -> 4alpha-methyl-5alpha-cholest-7-en-3beta-ol + a ferricytochrome + CO2 [Rattus norvegicus, Rattus norvegicus Sprague-Dawley]
Cofactors: NADH (10 to 15% more active with NADH than with NADPH) [Rattus norvegicus]; NADPH [Rattus norvegicus]
Inhibitors (-): cyanide [Rattus norvegicus]; cytochrome c [Rattus norvegicus]; Trypsin (30 min treatment, 18% of original concentration of cytochrome b5 left) [Rattus norvegicus]
Specific activity: enzyme does not involve P-450 [Rattus norvegicus]; 0.000201 µmol/min/mg (recovered after Lubrol treatment, 1% of original cytochrome b5 concentration in microsomes, 4-fold that observed for microsomes, maybe cytochrome b5 does not participate in hydroxylation) [Rattus norvegicus]; 0.00356 µmol/min/mg [Rattus norvegicus]
Localisation: microsome [Rattus norvegicus]
Source tissue: liver [Rattus norvegicus]
Storage: microsomes frozen, buffers contain 1 mM glutathione, no loss of activity [Rattus norvegicus]
Purification: gel filtration, ammonium sulfate fractionation, affinity chromatography [Rattus norvegicus]

Miller, W.L.; Kalafer, M.E.; Gaylor, J.L.; Delwiche, C.V. Investigation of the component reactions of oxidative sterol demethylation. Study of the aerobic and anaerobic processes (1967), Biochemistry, 6, 2673-2678.
Organisms: Rattus norvegicus
Substrates and products: 4,4-dimethyl-5alpha-cholest-7-en-3beta-ol + a ferrocytochrome + O2 -> 4alpha-methyl-5alpha-cholest-7-en-3beta-ol + a ferricytochrome + CO2 (product: products of two step hydroxylase and demethylase activity, labile intermediate 4alpha-hydroxymethyl-4beta-methyl-5alpha-cholest-7-en-3beta-ol and 4beta-hydroxymethyl-4alpha-methyl-5alpha-cholest-7-en-3beta-ol)
Cofactors: NADH; NADPH
Localisation: microsome
Source tissue: liver

Darnet, S.; Rahier, A. Enzymological properties of sterol-C4-methyl-oxidase of yeast sterol biosynthesis (2003), Biochim. Biophys. Acta, 1633, 106-117.
Organisms: Saccharomyces cerevisiae, Saccharomyces cerevisiae FL530
Natural substrates and products: 3beta-hydroxy-4beta-methyl-5alpha-cholest-7-ene-4alpha-carbaldehyde + a ferrocytochrome + O2 -> 3beta-hydroxy-4beta-methyl-5alpha-cholest-7-ene-4alpha-carboxylate + a ferricytochrome + H2O (step 3 of 3 of the overall reaction) [Saccharomyces cerevisiae, Saccharomyces cerevisiae FL530]; 4,4-dimethyl-5alpha-cholest-7-en-3beta-ol + a ferrocytochrome + O2 -> 4beta-hydroxymethyl-4alpha-methyl-5alpha-cholest-7-en-3beta-ol + a ferricytochrome + H2O (step 1 of 3 of the overall reaction) [Saccharomyces cerevisiae, Saccharomyces cerevisiae FL530]; 4beta-hydroxymethyl-4alpha-methyl-5alpha-cholest-7-en-3beta-ol + a ferrocytochrome + O2 -> 3beta-hydroxy-4beta-methyl-5alpha-cholest-7-ene-4alpha-carbaldehyde + a ferricytochrome + H2O (step 2 of 3 of the overall reaction) [Saccharomyces cerevisiae, Saccharomyces cerevisiae FL530]; enzyme plays a key role in sterol biosynthesis as component of the sterol-4-demethylation multienzyme complex, sterol metabolites analysis, overview [Saccharomyces cerevisiae, Saccharomyces cerevisiae FL530]
Substrates and products: 4,4-dimethyl-zymosterol + reduced acceptor + O2 -> ? (artificial substrate) [Saccharomyces cerevisiae]; substrate specificity, 24-methylene-24-dihydrocycloartenol is a poor substrate, no activity with 24-ethylidene-24-dihydrolophenol, overview [Saccharomyces cerevisiae, Saccharomyces cerevisiae FL530]
Cofactors: NADPH [Saccharomyces cerevisiae]
Inhibitors (-): 6-amino-2-n-pentylbenzothiazole [Saccharomyces cerevisiae]
KM: kinetics [Saccharomyces cerevisiae]
Specific activity: development of an enzyme assay for specific measurement of enzyme activity using [14C]-4,4-dimethyl-zymosterol as substrate [Saccharomyces cerevisiae]
Localisation: membrane [Saccharomyces cerevisiae]; microsome [Saccharomyces cerevisiae]
Subunits: enzyme is a component of the sterol-4-demethylation multienzyme complex [Saccharomyces cerevisiae]

Nose, H.; Miyara, T.; Kushida, N.; Hoshiko, S. Isolation of temperature-sensitive Saccharomyces cerevisiae with a mutation in erg25 for C-4 sterol methyl oxidase (2002), J. Antibiot., 55, 962-968.
Organisms: Saccharomyces cerevisiae
Natural substrates and products: 3beta-hydroxy-4beta-methyl-5alpha-cholest-7-ene-4alpha-carbaldehyde + a ferrocytochrome + O2 -> 3beta-hydroxy-4beta-methyl-5alpha-cholest-7-ene-4alpha-carboxylate + a ferricytochrome + H2O (step 3 of 3 of the overall reaction); 4,4-dimethyl-5alpha-cholest-7-en-3beta-ol + a ferrocytochrome + O2 -> 4beta-hydroxymethyl-4alpha-methyl-5alpha-cholest-7-en-3beta-ol + a ferricytochrome + H2O (step 1 of 3 of the overall reaction); 4beta-hydroxymethyl-4alpha-methyl-5alpha-cholest-7-en-3beta-ol + a ferrocytochrome + O2 -> 3beta-hydroxy-4beta-methyl-5alpha-cholest-7-ene-4alpha-carbaldehyde + a ferricytochrome + H2O (step 2 of 3 of the overall reaction); enzyme is a key enzyme in ergosterol biosynthetic pathway in fungi, determination and analysis of sterol content in wild-type and mutant strains
Cofactors: NAD(P)H
Metals and ions: Iron (non-heme iron)
Variants: construction of a disruption mutant dERG25; N48D/V133A/F135S (construction of diverse mutants by random mutagenesis, isolation of the temperature-sensitive mutant strain mERG25 which grows normally at 28°C, but fails to grow at 38°C showing an altered sterol profile)
Subunits: enzyme possesses 3 His-rich motifs common for non-heme diiron-containing enzymes
Cloning: DNA and amino acid sequence determination and analysis of wild-type and mutant strains
Application: agriculture (enzyme is an antifungal target); medicine (enzyme is an antifungal target)

Mo, C.; Bard, M. Erg28p is a key protein in the yeast sterol biosynthetic enzyme complex (2005), J. Lipid Res., 46, 1991-1998.
Organisms: Saccharomyces cerevisiae
Natural substrates and products: 4,4-dimethyl-zymosterol + reduced acceptor + O2 -> 4-hydroxymethyl,4-methyl-zymosterol + acceptor + H2O (a step in the ergosterol biosynthesis, pathway, overview)
Substrates and products: 4,4-dimethyl-zymosterol + reduced acceptor + O2 -> 4-hydroxymethyl,4-methyl-zymosterol + acceptor + H2O; the enzyme is closely associated to Erg28p
Cofactors: NADPH
Localisation: endoplasmic reticulum membrane (the enzyme forms a demethylation complex in the ER together with the transmembrane protein Erg28p, and possibly the other C-4 demethylation proteins Erg26p, overview); subcellular localization study

Wang, F.Q.; Zhao, Y.; Dai, M.; Liu, J.; Zheng, G.Z.; Ren, Z.H.; He, J.G. Cloning and functional identification of C-4 methyl sterol oxidase genes from the penicillin-producing fungus Penicillium chrysogenum (2008), FEMS Microbiol. Lett., 287, 91-99.
Organisms: Penicillium chrysogenum
Subunits: x * 34 500, Pcerg25B, sequence calculation; x * 34 873, Pcerg25A, sequence calculation
pI: 6.8 (Pcerg25B, sequence calculation); 7.36 (Pcerg25A, sequence calculation)
Cloning: gene Pcerg25A, DNA and amino acid sequence determination and analysis, Pcerg25A is located in the DNA region containing the penicillin gene cluster, and thus its copy number is dependent on the patterns of the cluster region, up to eight copies of Pcerg25A are found in the high-productivity strain NCPC 10086, functional complementation of the erg25-deficient Saccharomyces cerevisiae strain ATCC 4024690, subcloning in Escherichia coli strain DH5alpha, phylogenetic analysis, overview; gene Pcerg25B, DNA and amino acid sequence determination and analysis, Pcerg25B is present in just a single copy in Penicillium chrysogenum genomes, functional complementation of the erg25-deficient Saccharomyces cerevisiae strain ATCC 4024690, subcloning in Escherichia coli strain DH5alpha, phylogenetic analysis, overview

Wang, Y.; Muneton, S.; Sjoevall, J.; Jovanovic, J.N.; Griffiths, W.J. The effect of 24S-hydroxycholesterol on cholesterol homeostasis in neurons: quantitative changes to the cortical neuron proteome (2008), J. Proteome Res., 7, 1606-1614.
Organisms: Homo sapiens
Natural substrates and products: the enzyme is involved in cholesterol biosynthesis, (24S)-hydroxycholesterol downregulates cholesterol synthesis in neurons, possibly, in a posttranscriptional manner through SREBP-2, overview
Inhibitors (-): (24S)-hydroxycholesterol downregulates the expression of several members of the cholesterol/isoprenoid synthesis pathways including the methylsterol monooxygenase, overview
Source tissue: brain; neuron

Oger, E.; Ghignone, S.; Campagnac, E.; Fontaine, J.; Grandmougin-Ferjani, A.; Lanfranco, L. Functional characterization of a C-4 sterol methyl oxidase from the endomycorrhizal fungus Glomus intraradices (2009), Fungal Genet. Biol., 46, 486-495.
Organisms: Rhizophagus intraradices
Natural substrates and products: squalene is sterol precursor, 24-methyl and 24-ethyl cholesterol are major sterol compounds in arbuscular mycorrhizal fungi, biosynthetic intermediates are lanosterol and 24-methylene lanosterol
Inhibitors (-): fenhexamid (fungicide, sterol biosynthesis inhibitor, 9.3 mg/l growth medium (long term exposure for 8 weeks) inhibits germ tube length by 50%, no change in enzyme transcription (0.2-2 mg/l growth medium)); fenpropimorph (fungicide, sterol biosynthesis inhibitor, 6.4 mg/l growth medium (long term exposure for 8 weeks) inhibits germ tube length by 50%, strong decrease in transcription levels with 2 mg/l growth medium, 10 mg/l decreases the fraction of vital stained fungal cells (after 2 and 7 days of treatment), leads to a increase in enzyme mRNA, does not change relative sterol composition and sterol amounts but reduced squalen content by 87% after 7 days of treatment)
Function: metabolism (first of three steps to remove 2 C4 methyl groups from an intermediate in ergosterol biosynthesis in the sterol biosynthetic pathway, an enzymatic complex is formed with other enzymes in the pathway)
Localisation: membrane
Variants: in a complementation assay, the introduced GintSMO gene in methyl oxidase deficient Saccharomyces cerevisiae mutant erg25-25c restores growth in the absence of ergosterol (endproduct of the sterol biosynthesic pathway in the yeast)
Molecular weight: 35000 Da (calculated from amino acids)
Cloning: DNA is extracted from extraradial mycelium growing around Cichorium intybus, PCR-amplification, cloned into pGEM-T Vector System for sequencing, for complementation assay in Saccharomyces cerevisiae mutant erg25-25c (methyl oxidase deficient) the GintSMO gene is amplified and cloned into the NotI-linearized yeast expression vector pFL61
Purification: extraradial mycelium collected from solubilized medium in buffer (50 mM Tris-HCl, pH 7.5, 10 mM EDTA), vacuum filtrated, frozen in liquid nitrogen

He, M.; Smith, L.D.; Chang, R.; Li, X.; Vockley, J. The role of sterol-C4-methyl oxidase in epidermal biology (2013), Biochim. Biophys. Acta, 1841, 331-335.
Organisms: Homo sapiens
Substrates and products: 4,4-dimethyl-5alpha-cholesta-8,14,24-trien-3beta-ol + 3 reduced acceptor + 3 O2 -> (3beta,4alpha)-3-hydroxy-4-methylcholesta-8,14-24-triene-4-carboxylate + 3 acceptor + 3 H2O
Function: malfunction (deficiency of sterol C4 methyl oxidase, is associated with microcephaly, congenital cataracts, and growth delay in infancy); physiological function (the enzyme regulates epidermal growth factor receptor signaling and vesicular trafficking)
Source tissue: fibroblast (inhibition of sterol C4methyl oxidase induces activation of the cell cycle); keratinocyte (epidermal); leukocyte
Variants: H173Q (the mutation is associated with sterol C4 methyl oxidase deficiency); Y244C (the mutation is associated with sterol C4 methyl oxidase deficiency)

He, M.; Kratz, L.E.; Michel, J.J.; Vallejo, A.N.; Ferris, L.; Kelley, R.I.; Hoover, J.J.; Jukic, D.; Gibson, K.M.; Wolfe, L.A.; Ramachandran, D.; Zwick, M.E.; Vockley, J. Mutations in the human SC4MOL gene encoding a methyl sterol oxidase cause psoriasiform dermatitis, microcephaly, and developmental delay (2011), J. Clin. Invest., 121, 976-984.
Organisms: Homo sapiens
Function: malfunction (mutations in methyl sterol oxidase cause psoriasiform dermatitis, arthralgias, congenital cataracts, microcephaly, and developmental delay. Enzyme deficiency also substantially alters immunocyte phenotype and in vitro function)
Source tissue: fibroblast
Variants: H173Q (the mutation is associated with sterol-C4-methyl oxidase deficiency); Y244C (the mutation is associated with sterol-C4-methyl oxidase deficiency)

Bartlett, D.; Robinson, C. Mechanism-based inactivation of 4-methylsterol oxidase by 4alpha-(cyanomethyl)-5alpha-cholestan-3beta-ol (1982), J. Am. Chem. Soc., 104, 4729-4730 .
Organisms: Rattus norvegicus
Substrates and products: 4alpha-methyl-5alpha-cholestan-3beta-ol + reduced acceptor -> ?
Cofactors: NADH (required); NADPH (required)
Inhibitors (-): 4alpha-(cyanomethyl)-5alpha-cholestan-3beta-ol (competitive inhibitor)
Ki: 0.18 mM for 4alpha-(cyanomethyl)-5alpha-cholestan-3beta-ol (at pH 7.4 and 37°C)
KM: 0.125 mM for 4alpha-methyl-5alpha-cholestan-3beta-ol (at pH 7.4 and 37°C)
Localisation: microsome
Source tissue: liver

Fukushima, H.; Grinstead, G.; Gaylor, J. Total enzymic synthesis of cholesterol from lanosterol. Cytochrome b5-dependence of 4-methyl sterol oxidase (1981), J. Biol. Chem., 256, 4822-4826 .
Organisms: Rattus norvegicus
Substrates and products: 4,4-[30,31-14C]dimethyl-5alpha-cholest-7-en-3beta-ol + ferrocytochrome b5 + O2 + H+ -> ?; 4alpha[30-3H]-methyl-5alpha-cholest-7-en-3beta-ol + ferrocytochrome b5 + O2 + H+ -> ?
Localisation: microsome
Source tissue: liver
Purification: DEAE-cellulose column chromatography

Kawata, S.; Trzaskos, J.; Gaylor, J. Affinity chromatography of microsomal enzymes on immobilized detergent-solubilized cytochrome b5 (1986), J. Biol. Chem., 261, 3790-3799 .
Organisms: Rattus norvegicus
Substrates and products: 4alpha-methyl-5alpha-cholest-7-en-3beta-ol + ferrocytochrome b5 + O2 + H+ -> ?
Cofactors: cytochrome b5 (dependent on)
Specific activity: 0.5 µmol/min/mg (crude extract, at pH 7.4 and °C); 17.2 µmol/min/mg (after 34fold purification, at pH 7.4 and °C)
Source tissue: liver
Purification: polyethylene glycol fractionation, DEAE-Sephacel gel filtration, CM-Sepharose column chromatography, and cytochrome b5-Sepharose column chromatography

Li, L.; Kaplan, J. Characterization of yeast methyl sterol oxidase (ERG25) and identification of a human homologue (1996), J. Biol. Chem., 271, 16927-16933 .
Organisms: Homo sapiens, Saccharomyces cerevisiae, Saccharomyces cerevisiae DY150
Localisation: endoplasmic reticulum [Homo sapiens, Saccharomyces cerevisiae]; plasma membrane [Homo sapiens, Saccharomyces cerevisiae]
Post-translational modification: glycoprotein [Homo sapiens, Saccharomyces cerevisiae]
Subunits: homodimer (2 * 36000, SDS-PAGE) [Homo sapiens, Saccharomyces cerevisiae]
Molecular weight: 75000 Da (gel filtration) [Homo sapiens, Saccharomyces cerevisiae]

Enzyme: EC 1.14.18.9: 4alpha-methylsterol monooxygenase.
Synonyms: 4,4-dimethyl-sterol 4alpha-methyl-oxidase, 4,4-dimethyl-zymosterol 4alpha-methyl-oxidase, 4-methyl sterol oxidase, 4-methylsterol oxidase, C-4 methyl sterol oxidase, C-4 sterol methyl oxidase, EC 1.14.13.72, EC 1.14.99.16, ERG25, ERG25p, GintSMO protein, methyl sterol oxidase, methylsterol hydroxylase, methylsterol monooxygenase, NAD(P)H-dependent methylsterol oxidase, SC4MOL, SMO, sterol C-4 methyloxidase, sterol C4 methyl oxidase, sterol-C4-methyl oxidase, sterol-C4-methyl-oxidase
MetaCyc pathways: cholesterol biosynthesis (diatoms); cholesterol biosynthesis (plants, early side-chain reductase); cholesterol biosynthesis II (via 24,25-dihydrolanosterol); zymosterol biosynthesis
KEGG pathways: Biosynthesis of secondary metabolites; Steroid biosynthesis
Gaylor 1968, Protein: Sprague-Dawley; male, adult [Rattus norvegicus]; Sprague-Dawley [Rattus norvegicus Sprague-Dawley]
Miller 1967, Protein: male, adult
Darnet 2003, Protein: enzyme is a component of the sterol-4-demethylation multienzyme complex [Saccharomyces cerevisiae, Saccharomyces cerevisiae FL530]
Darnet 2003, Names used: 4,4-dimethyl-sterol 4alpha-methyl-oxidase [Saccharomyces cerevisiae]; 4,4-dimethyl-zymosterol 4alpha-methyl-oxidase [Saccharomyces cerevisiae]; SMO [Saccharomyces cerevisiae]; sterol-C4-methyl-oxidase [Saccharomyces cerevisiae]
Nose 2002, Names used: C-4 sterol methyl oxidase; ERG25p
Mo 2005, Names used: ERG25p; sterol C-4 methyloxidase
Wang 2008a, Protein: erg25 (B5ST90), erg25B (B5T004) (erg25 (B5ST90): gene Pcerg25A; a penicillin-producing fungus, gene Pcerg25A; erg25B (B5T004): gene Pcerg25B; a penicillin-producing fungus, gene Pcerg25B)
Wang 2008a, Names used: C-4 methyl sterol oxidase
Oger 2009, Protein: SMO (C5HVZ4) (endomycorrhizal fungus, grown on chicory (Cichorium intybus) roots)
Oger 2009, Names used: C-4 sterol methyl oxidase; GintSMO protein; SMO
He 2013, Names used: SC4MOL; sterol C4 methyl oxidase; sterol-C4-methyl oxidase
He 2011, Protein: MSMO1 (Q15800)
He 2011, Names used: SMO; sterol-C4-methyl oxidase
Bartlett 1982, Names used: 4-methylsterol oxidase; NAD(P)H-dependent methylsterol oxidase
Fukushima 1981, Names used: 4-methyl sterol oxidase
Kawata 1986, Names used: 4-methyl sterol oxidase
Li 1996, Names used: ERG25 [Saccharomyces cerevisiae]; ERG25p [Homo sapiens]; methyl sterol oxidase [Homo sapiens, Saccharomyces cerevisiae]